Organism: Homo sapiens
Source: scConnect, family

Members (4):
- SLC4A1, SLC4A2, SLC4A3, SLC4A9

Category: Anion exchangers